Pathway figure: Kynurenine pathway activation and deviation to anthranilic and kynurenic acid in fibrosing chronic graft-versus-host disease
Paper: Kynurenine pathway activation and deviation to anthranilic and kynurenic acid in fibrosing chronic graft-versus-host disease. Laura Orsatti, et al. Cell Rep Med. 2021 Oct 19;2(10):100409. PMC8561165, F1
Text mining of the figure suggests these Homo sapiens genes: CXCL9, KYNU, KMO, VIT
Text mining of the figure suggests these Mus musculus genes: Cxcl9, Kynu, Kmo, Nil, Vit, oh

Caption: Kynurenine pathwayThe kynurenine pathway (KP) constitutes the main route of tryptophan (Trp) degradation. More than 95% of dietary Trp is metabolized via the KP, and only 1% is converted to serotonin. The rate-limiting first step of the KP is the opening of the indole ring by either Trp-2,3-dioxygenase (TDO; liver enzyme) or indoleamine-2,3-dioxygenase (IDO; many cell types, induced by IFN-γ). IL-18 is an inducer of IFN-γ, and IFN-γ induces CXCL9. l-kynurenine (Kyn) is the key compound metabolized by three different enzymes in mammalian tissues: (1) kynurenin-3-hydroxylase (or -monooxygenase [KMO]), which forms 3-hydroxykynurenine (3-HK), quinolinic and picolinic acid, and finally nicotinamide adenine dinucleotide+ (NAD+); (2) kynureninase (KYNU), which forms anthranilic acid (AA) and 3-hydroxy anthranilic acid (3-HAA); and (3) kynurenine aminotransferases (KAT I and KAT II), which form kynurenic acid (KA). KMO metabolization of Kyn to 3-HK is enhanced by vitamin B2, whereas the conversion of 3-HK to 3-HAA is enhanced by vitamin B6.
